Pathway figure: PI3K and Cancer: Lessons, Challenges and Opportunities
Paper: PI3K and Cancer: Lessons, Challenges and Opportunities. David A. Fruman, et al. Nat Rev Drug Discov. ;13(2):140-156. PMC3994981, F1
Text mining of the figure suggests these Homo sapiens genes: PIK3CA, PTEN, MTOR
Text mining of the figure suggests these Mus musculus genes: Pik3ca, Pten, Mtor

Caption: This diagram shows a highly simplified scheme of the signaling pathway leading from PI3K to AKT to mTOR. The four isoforms of class I PI3K are shown in dark gray boxes. Blue italics illustrate cancer cell-intrinsic functions of isoforms: p110α is a frequent genetic driver (PIK3CA mutations); basal activity of p110β is implicated in tumors with PTEN loss; p110δ has a fundamental role in survival of normal B cells and malignancies of this lineage. PI3K and mTOR drive tumor metastasis by promoting cell motility and epithelial-mesenchymal transition (EMT). Purple arrows represent cell extrinsic functions of various components in the network. p110α drives angiogenesis. p110γ, p110δ and p110β have important functions in inflammatory cells. p110δ and mTOR control key aspects of adaptive immunity including lymphocyte activation, differentiation and tolerance. Drugs in clinical development that target nodes in this network are listed in .
